Candidate Homo sapiens genes, from OCR of the figure and alias matching: LMNA, TGFB2, TGFB3, TGFB1

Caption: Most of the data upon which this model is based have come from studies in LmnaH222P/H222P mice, a small animal model of ‘LMNA cardiomyopathy’ in humans. Drugs shown to inhibit each signaling pathway in LmnaH222P/H222P mice are shown in red. See the text for a more detailed explanation.
Paper: Cell signaling abnormalities in cardiomyopathy caused by lamin A/C gene mutations. Howard J. Worman. Biochem Soc Trans. 2018 Feb 19;46(1):37-42. PMC6521696, Figure 1
Pathway figure: Cell signaling abnormalities in cardiomyopathy caused by lamin A/C gene mutations
